Pathway: purine nucleotide biosynthesis
Organism: Yersinia pseudotuberculosis serotype O:3 (strain YPIII)

Class: Purine metabolism

Regulator: HTH-type transcriptional repressor PurR, gene purR (YPK_1862), UniProt B1JJ59
  Function: Is the main repressor of the genes involved in the de novo synthesis of purine nucleotides, regulating purB, purC, purEK, purF, purHD, purL, purMN and guaBA expression. PurR is allosterically activated to bind its cognate DNA by binding the purine corepressors, hypoxanthine or guanine, thereby effecting transcription repression.
